Chloroxanthin
KEGG compound C15892
Also called: Hydroxyneurosporene

[Properties]
- Formula: C40H60O
- Exact mass: 556.4644
- Mol weight: 556.90

[Reactions]
- all-trans-Neurosporene + H2O <=> Chloroxanthin (R07532, EC 4.2.1.131)
- Chloroxanthin + S-Adenosyl-L-methionine <=> 3,4-Dihydrospheroidene + S-Adenosyl-L-homocysteine (R07533, EC 2.1.1.210)
- Chloroxanthin <=> Demethylspheroidene (R07534, EC 1.3.99.27)

[Pathways]
- Carotenoid biosynthesis (map00906)
- Metabolic pathways (map01100)
- Biosynthesis of secondary metabolites (map01110)

[Classification]
- Lipids > PR  Prenol lipids > PR01 Isoprenoids > PR0107 C40 isoprenoids (tetraterpenes)

[Cross-references]
- PubChem: 47205212
- ChEBI: 138077
- LIPIDMAPS: LMPR01070113
- KNApSAcK: C00000927
- NIKKAJI: J13.852E
